Organism: Tropheryma whipplei (strain Twist) (Whipple's bacillus)

Sub-pathway: L-isoleucine from 2-oxobutanoate
Step 2 of 4: Ketol-acid reductoisomerase (NADP(+)), gene ilvC (TWT_207), UniProt Q83GP6, EC 1.1.1.86
  (2R)-2,3-dihydroxy-3-methylbutanoate + NADP(+) = (2S)-2-acetolactate + NADPH + H(+) [RHEA:22068]
  (2R,3R)-2,3-dihydroxy-3-methylpentanoate + NADP(+) = (S)-2-ethyl-2-hydroxy-3-oxobutanoate + NADPH + H(+) [RHEA:13493]
  Cofactors: Mg(2+)
  Evidence for the pathway: by sequence model
Step 3 of 4: Dihydroxy-acid dehydratase, gene ilvD (TWT_204), UniProt Q83GP9, EC 4.2.1.9
  (2R)-2,3-dihydroxy-3-methylbutanoate => 3-methyl-2-oxobutanoate + H2O [RHEA:24809]
  (2R,3R)-2,3-dihydroxy-3-methylpentanoate => (S)-3-methyl-2-oxopentanoate + H2O [RHEA:27694]
  Cofactors: [2Fe-2S] cluster, Mg(2+)
  Evidence for the pathway: by sequence model

Pathway: L-isoleucine biosynthesis (amino-acid biosynthesis) in Tropheryma whipplei (strain Twist) (Whipple's bacillus).
